Pathway figure: Sinularin-induced apoptosis in the AGS and NCI-N87 gastric cancer cells
Paper: Sinularin Induces Apoptosis through Mitochondria Dysfunction and Inactivation of the pI3K/Akt/mTOR Pathway in Gastric Carcinoma Cells. Yu-Jen Wu, et al. Mar Drugs. 2016 Aug;14(8):142. PMC4999903, F8
Possible Homo sapiens genes, matched automatically to the figure's text: BAD, BAX, GSK3B, MTOR, ENDOG
Possible Mus musculus genes, matched automatically to the figure's text: Bad, Bax, Mtor, Endog

Caption: Sinularin-induced apoptosis in the AGS and NCI-N87 gastric cancer cells. The anticancer effect of sinularin is mediated by the induction of mitochondria dysfunction and the inhibition of the PI3K/Akt/mTOR signaling pathway.
